Candidate Homo sapiens genes, from OCR of the figure and alias matching: SMAD1, SMAD9, MAPK1, MAPK12, VEGFA, SMAD7, MAPK3, MAPK11, SMAD2, SMAD6, SMAD3, MAPK13, MAPK14, SMAD4, BMP4, SMAD5

Caption: VEGFA and BMP pathways have distinct as well as overlapping intracellular targets. The VEGFA pathway is known to phosphorylate and activate, among other factors, MAPK signaling cascades, which includes both p38 and ERK. Canonical BMP signaling activates Smads however BMP stimulation has been shown to effectively activate MAPK signaling cascades as well. During angiogenesis, BMP requires activation of ERK and not p38 [].
Paper: Bone Morphogenetic Protein Functions as a Context-Dependent Angiogenic Cue in Vertebrates. David M. Wiley, et al. Semin Cell Dev Biol. ;22(9):1012-1018. PMC3548572, Figure 2
Pathway figure: VEGFA and BMP pathways have distinct as well as overlapping intracellular targets
